Organism: Acinetobacter baumannii AB0057
Source: RegPrecise 3
Regulator type: Transcription factor
Size: 1 genes in 1 operons
Method: comparative genomics reconstruction; positions are relative to the first gene's start codon

Regulated operons:
- phzF. Site: AACTGTGTCTATTA-(17)-TACTGTGACCATTA at -122 (score 9.7). Genes: phzF (AB57_2650): Phenazine biosynthesis protein PhzF family.

Regulon: AB57_2651 regulon
Biological process: Metabolite transport
Regulator family: GntR/MocR
Regulator locus tag: AB57_2651
Regulog: AB57_2651 - Moraxellaceae
